# [citrate (pro-3S)-lyase] ligase
KEGG ortholog K01910
Symbol: citC
EC: 6.2.1.22

[Reactions catalysed]
- ATP + Acetate + Holo-[citrate (pro-3S)-lyase] <=> AMP + Diphosphate + Acetyl-[citrate (pro-3S)-lyase] (R04449)

[Pathways]
- Two-component system (map02020)

[Functional classification]
- Enzymes > 6. Ligases > 6.2  Forming carbon-sulfur bonds > 6.2.1  Acid-thiol ligases > 6.2.1.22  [citrate (pro-3S)-lyase] ligase

[Genes in model organisms]
- Escherichia coli K-12 MG1655: citC

[Cross-references]
- COG: COG3053
- GO: 0008771

[References]
- Bott M and Dimroth P. Klebsiella pneumoniae genes for citrate lyase and citrate lyase ligase: localization, sequencing, and expression. Mol Microbiol 14:347-56 (1994) PMID:7830578
